Target: SREK1
Organism: Homo sapiens
Identifier: Q8WXA9
Protein name: Splicing regulatory glutamine/lysine-rich protein 1

Regulation collected from pathway and interaction resources:
1. SRPK1 (SRSF protein kinase 1) acts on SREK1 [HINT, HPRD, InnateDB, PhosphoPoint; PMID 14559993, 23602568, 32707033]
2. CSNK2A1 (Casein kinase II subunit alpha) acts on SREK1 [HPRD, PhosphoPoint; PMID 14559993]
3. SRPK3 (SRSF protein kinase 3) acts on SREK1 [HPRD, PhosphoPoint; PMID 14559993]
4. Signalling regulators without a cited paper, each activates SREK1: AKT1 [PhosphoNetworks, Wang]
5. Binding partners, no direction known: DDX17 [HPRD, InnateDB; PMID 14559993]; PNN [HINT, Lit-BM-17; PMID 14559993, 33961781, 26186194]; RNPS1 [HINT, IntAct, SPIKE; PMID 17353931, 33961781, 17145710]; SAFB [HPRD, InnateDB; PMID 14559993]; SREK1 [HINT, HPRD; PMID 10757789, 14559993]; SRPK2 [HINT, InnateDB, IntAct; PMID 23602568, 32707033, 33961781]; SRSF11 [HINT, HuRI; PMID 34133714]; SRSF2 [HINT, HPRD, Lit-BM-17; PMID 10757789, 11991645, 14559993]; SRSF4 [HINT, HPRD; PMID 14559993, 33961781]; SRSF5 [HINT, HPRD; PMID 14559993, 33961781]; SRSF6 [HINT, HPRD; PMID 10757789, 14559993, 33961781]; SRSF7 [HINT, HPRD, InnateDB, Lit-BM-17; PMID 14559993, 33961781]; SRSF8 [HINT, HPRD, Lit-BM-17; PMID 14559993, 33961781, 26186194]; YBX1 [HPRD, InnateDB; PMID 14559993]

Intercellular roles and location: intracellular, transmembrane